Pathway figure: Protein-Encoding RNA-to-RNA Information Transfer in Mammalian Cells: Principles of RNA-Dependent mRNA Amplification
Paper: Protein-Encoding RNA-to-RNA Information Transfer in Mammalian Cells: Principles of RNA-Dependent mRNA Amplification. Vladimir Volloch. Ann Integr Mol Med. 2019;1(1):1002. PMC6750253, F3
Possible Homo sapiens genes, matched automatically to the figure's text: SMC3

Caption: Top panel: conventional, genome-originated mRNA molecule. Bottom panel: Tier One, the chimeric pathway merging with Tier Two, the iPCR process. Boxed line – sense strand RNA. Single line – antisense strand RNA. “AUG” – functional translation initiation codon (could be other than “AUG”). Yellow circle – helicase/modifying activity complex. Blue lines (both single and boxed) – RNA strand modified and separated from its complement by a helicase complex. Red arrowhead – position of cleavage of the chimeric intermediate. Step 1: synthesis of antisense strand; step 2: strand separation; step 3: folding of antisense strand into self-priming configuration; step 4: extension of self-primed antisense RNA into sense RNA; step 5: strand separation; step 6: cleavage of the chimeric intermediate coupled with 3’polyadenylation of the antisense RNA; step 7: end-products of amplification; step 8: RdRp-mediated synthesis of the sense strand initiated at the 3’poly (A) of antisense RNA; step 9: strand separation. Note that each strand constitutes an iPCR template; step 10: iPCR products. The antisense can be further amplified whereas the sense strand can be used either for amplification or for translation. Note that the iPCR-amplified sense strand retains the intact coding content of conventional mRNA. For details see main text.
